# trans-acenaphthene-1,2-diol dehydrogenase
EC 1.10.1.1
Class: Oxidoreductases > Acting on diphenols and related substances as donors > With NAD+ or NADP+ as acceptor
Systematic name: (+/-)-trans-acenaphthene-1,2-diol:NADP+ oxidoreductase
Also called: trans-1,2-acenaphthenediol dehydrogenase

Reaction:
- (+/-)-trans-acenaphthene-1,2-diol + 2 NADP+ = acenaphthenequinone + 2 NADPH + 2 H+

Reactions in KEGG:
- (+/-)-trans-Acenaphthene-1,2-diol + 2 NADP+ <=> Acenaphthenequinone + 2 NADPH + 2 H+ (R04059)

Substrates:
- (+/-)-trans-acenaphthene-1,2-diol; NADP+

Products:
- acenaphthenequinone; NADPH; H+

Comment:
- Some preparations also utilize NAD+.

History:
- EC 1.10.1.1 created 1976

References:
- Hopkins et al. Dehydrogenation of trans-acenaphthene-1,2-diol by liver cytosol preparations. Biochem Soc Trans 1:989-991 (1973)
